Ortholog: sulfur reductase membrane anchor
KEGG ortholog K17221
Symbol: sreC

[Reactions catalysed]
* Sulfur + Reduced acceptor <=> Hydrogen sulfide + Acceptor (R03533)

[Pathways]
* Sulfur metabolism (map00920)
* Metabolic pathways (map01100)
* Microbial metabolism in diverse environments (map01120)
* Sulfur cycle (map01320)

[Modules]
* Sulfur reduction, sulfur => sulfide (M00986)

[Cross-references]
* COG: COG3301

[References]
* Laska S et al. Membrane-bound hydrogenase and sulfur reductase of the hyperthermophilic and acidophilic archaeon Acidianus ambivalens. Microbiology 149:2357-71 (2003) doi:10.1099/mic.0.26455-0
